A KEGG ortholog group

Pathways
- Th1 and Th2 cell differentiation (map04658)
- Transcriptional misregulation in cancer (map05202)
- Inflammatory bowel disease (map05321)

Diseases
- Multiple myeloma (H00010)
- Cataract (H01202)

Functional classification
- KEGG Orthology (KO) > Brite Hierarchies > Protein families: genetic information processing > Transcription factors
- Transcription factors > Eukaryotic type > Basic leucine zipper (bZIP) > AP-1(-like) components, Maf

This ortholog is transcription factor Maf.
KEGG ortholog K09035
Symbol: CMAF, MAF

Genes in model organisms
- Homo sapiens (human): MAF
- Mus musculus (house mouse): Maf
- Rattus norvegicus (rat): Maf
- Danio rerio (zebrafish): mafb, mafa

References
- Chesi M et al. Frequent dysregulation of the c-maf proto-oncogene at 16q23 by translocation to an Ig locus in multiple myeloma. Blood 91:4457-63 (1998) PMID:9616139
- Motohashi H et al. The world according to Maf. Nucleic Acids Res 25:2953-59 (1997) PMID:9224592
